Regulator: SOX2
Type: protein
Organism: Homo sapiens
Identifier: P48431
Protein name: Transcription factor SOX-2

Targets:
SOX2 up-regulates Pluripotency (phenotype) (indirect). PMID 16153702, PMID 25126380
SOX2 is a component of SOX2/POU5F1 (complex). PMID 7590241
SOX2 increases the expression of ABCC3 by transcriptional regulation (indirect). PMID 21531766
SOX2 increases the expression of ABCC6 by transcriptional regulation (indirect). PMID 21531766
SOX2 increases the expression of EGFR by transcriptional regulation (indirect). PMID 19882665
SOX2 increases the expression of NR2E1 by transcriptional regulation (indirect). PMID 22194602